Organism: Rattus norvegicus
Source: PhosphoSitePlus kinase-substrate dataset
Notation: residue and position, then seven residues on each side, with modifiable residues in lower case

Substrates (13):
- Gabrg2 (gamma-aminobutyric acid type A receptor subunit gamma 2): S365 FVSNRKPsKDKDKKK in Neur_chan_memb (in vitro, human kinase)
- Kcnc1 (potassium voltage-gated channel subfamily C member 1): S503 LEINRADsKLNGEVA (in vivo)
- Scn10a (sodium voltage-gated channel alpha subunit 10): S1452 NAMKKLGsKKPQKPI (in vitro); S1452 NAMKKLGsKKPQKPI (in vivo, human kinase)
- Akt1 (AKT serine/threonine kinase 1): S473 RPHFPQFsYSASGTA in Pkinase_C (in vivo, mouse kinase); T308 KDGATMKtFCGTPEy in Pkinase (in vivo, mouse kinase)
- Plcb3 (phospholipase C beta 3): S1105 LDRKRNNsISEAKTR in PLC-beta_C (in vivo)
- Cacna1b (calcium voltage-gated channel subunit alpha1 B): S2108 RKQERGRsQERRQPS (in vivo, human kinase); S1757 FEMLKHMsPPLGLGK in GPHH (in vivo, human kinase); S2132 YsCDRFGsREPPQPK (in vivo, human kinase); S425 KRAAtKKsRNDLIHA (in vivo, human kinase); T422 AVLKRAAtKKsRNDL (in vivo, human kinase)
- Tnnt2 (troponin T2, cardiac type): S209 kAQtERKsGKRQtER in Troponin (in vivo, human kinase)
- Prkd1 (protein kinase D1): S748 GEKsFRRsVVGTPAY in Pkinase (in vivo, mouse kinase); S744 ARIIGEKsFRRsVVG in Pkinase (in vivo, mouse kinase)
- Slc24a2 (solute carrier family 24 member 2): S504 PDVRKPAsKKFFPIT (in vivo, human kinase); T166 VPSLTVItEKLGISD in Na_Ca_ex (in vivo, human kinase); T476 SLSWPSNtRKQITFL (in vivo, human kinase)
- Gja1 (gap junction protein, alpha 1): S368 QRPssRAssRAssRP (in vivo); S262 sPskDCGsPkyAyFN (in vivo); S364 AIVDQRPssRAssRA (in vitro, human kinase); S372 sRAssRAssRPRPDD (in vitro, human kinase); S365 IVDQRPssRAssRAs (in vitro, human kinase); S368 QRPssRAssRAssRP (in vitro, human kinase); S369 RPssRAssRAssRPR (in vitro, human kinase); S373 RAssRAssRPRPDDL (in vitro, human kinase)
- Trpv1 (transient receptor potential cation channel, subfamily V, member 1): S800 VPLLRDAsTRDRHAT (in vivo and in vitro); S502 YFLQRRPsLKSLFVD in Ion_trans (in vitro)
- Cacna1d (calcium voltage-gated channel subunit alpha1 D): S81 PPPVGSLsQRKRQQY (in vitro, human kinase)
- Prkcd (protein kinase C, delta): T505 FGENRAstFCGTPDy in Pkinase (in vivo, mouse kinase)

Kinase: Prkce (protein kinase C, epsilon)
